Pathway figure: Proposed model of the role of Z nucleotides in the response to zinc limitation
Paper: Bacillus subtilis FolE is sustained by the ZagA zinc metallochaperone and the alarmone ZTP under conditions of zinc deficiency. Pete Chandrangsu, et al. Mol Microbiol. ;112(3):751-765. PMC6736736, F7
Candidate Homo sapiens genes, from OCR of the figure and alias matching: ATIC, BRAP

Caption: As cells experience zinc limitation, the Zur regulon is derepressed in three distinct waves. The first set of genes to be derepressed (omitted for clarity) includes the zinc independent r-protein paralog L31* (rpmEB). (1) L31* can then displace the zinc containing L31 r-protein from the ribosome. As zinc availability continues to decrease, (2) zagA (formerly yciC) expression is induced. Concurrently, (3) FolE activity begins to decline leading to a decrease in 10f-THF, the substrate for the purine biosynthetic enzyme PurH. As a result, (4) ZMP accumulates and is converted to ZTP. (5) ZTP stimulates ZagA activity and allows for ZagA interaction with FolE (GCYH-IA), which allows for continued folate production in the presence of zinc limitation. (6) If cells, continue to experience zinc limitation, the final set of Zur regulated genes is derepressed, which includes folEB, encoding GCYH-IB. (7) FolEB (GCYH-IB) is able to functionally replace the inactive FolE (GCYH-IA) and, as a result, (8) ZMP levels decline as the purine biosynthetic pathway is again functional.
